RHEA:86311: itaconate + ATP + CoA = itaconyl-CoA + ADP + phosphate

Left side:
- itaconate [itaconate(2−)]: CHEBI:17240; formula C5H4O4, charge -2; SMILES C=C(CC(=O)[O-])C(=O)[O-]
- ATP [ATP(4−)]: CHEBI:30616; formula C10H12N5O13P3, charge -4; SMILES Nc1ncnc2c1ncn2[C@@H]1O[C@H](COP(=O)([O-])OP(=O)([O-])OP(=O)([O-])[O-])[C@@H](O)[C@H]1O
- CoA [coenzyme A(4−)]: CHEBI:57287; formula C21H32N7O16P3S, charge -4; SMILES CC(C)(COP(=O)([O-])OP(=O)([O-])OC[C@H]1O[C@@H](n2cnc3c(N)ncnc32)[C@H](O)[C@@H]1OP(=O)([O-])[O-])[C@@H](O)C(=O)NCCC(=O)NCCS
Right side:
- itaconyl-CoA [itaconyl-CoA(5−)]: CHEBI:57381; formula C26H35N7O19P3S, charge -5; SMILES C=C(CC(=O)SCCNC(=O)CCNC(=O)[C@H](O)C(C)(C)COP(=O)([O-])OP(=O)([O-])OC[C@H]1O[C@@H](n2cnc3c(N)ncnc32)[C@H](O)[C@@H]1OP(=O)([O-])[O-])C(=O)[O-]
- ADP [ADP(3−)]: CHEBI:456216; formula C10H12N5O10P2, charge -3; SMILES Nc1ncnc2c1ncn2[C@@H]1O[C@H](COP(=O)([O-])OP(=O)([O-])[O-])[C@@H](O)[C@H]1O
- phosphate [hydrogenphosphate]: CHEBI:43474; formula HO4P, charge -2; SMILES O=P([O-])([O-])O
Reaction SMILES (left to right): C=C(CC(=O)[O-])C(=O)[O-].NC1=NC=NC2=C1N=CN2[C@@H]1O[C@H](COP(=O)([O-])OP(=O)([O-])OP(=O)([O-])[O-])[C@@H](O)[C@H]1O.CC(C)(COP(=O)([O-])OP(=O)([O-])OC[C@H]1O[C@@H](N2C=NC3=C2N=CN=C3N)[C@H](O)[C@@H]1OP(=O)([O-])[O-])[C@@H](O)C(=O)NCCC(=O)NCCS>>C=C(CC(=O)SCCNC(=O)CCNC(=O)[C@H](O)C(C)(C)COP(=O)([O-])OP(=O)([O-])OC[C@H]1O[C@@H](N2C=NC3=C2N=CN=C3N)[C@H](O)[C@@H]1OP(=O)([O-])[O-])C(=O)[O-].NC1=NC=NC2=C1N=CN2[C@@H]1O[C@H](COP(=O)([O-])OP(=O)([O-])[O-])[C@@H](O)[C@H]1O.O=P([O-])([O-])O
Status: approved, chemically balanced.
Cross-references: KEGG R02404

Literature: PMID:40108300, PMID:21515777
